PIK3CB: pathway-derived functional interactions
Reactome functional interaction network. Organism: Homo sapiens.

PIK3CB acts on [activation, catalysis] AKT1.
PIK3CB acts on [activation] MDM2, TIAM1.
PIK3CB acts on [catalysis, same reaction] PRKCE.
PIK3CB acts on [catalysis] AKT2, AKT3, PRKCG, PRKCI, PRKCQ, PRKD1, PRKD2, PRKD3.
PIK3CB inhibits (-) [inhibition] SPRY2.
PIK3CB is acted on by [activation] GNB1, GNG2, IL1RAP, IL1RL1, IL33, IRAK1, IRAK4, LPAR1, LPAR2, LPAR3, MYD88, RHOA, TRAF6.
PIK3CB is acted on by [catalysis, same complex, shared input] IL2RA, IL2RB, IL3RA, IL5RA, KRAS, NRAS.
PIK3CB is acted on by [catalysis] CD80, CXCL8, CXCR1, CXCR2, IL10RA, IL11RA, IL12RB1, IL12RB2, IL13RA1, IL13RA2, IL15, IL20RA, IL21, IL23A, IL4R, IL6ST, PTK2, PTK2B, RIPK1, TRADD, TRAF2.
PIK3CB is functionally linked, without direction, to [same complex, shared input] ALK, ALKAL1, ALKAL2, ANGPT1, ARTN, AXL, B2M, CBL, CD19, CD247, CD2AP, CD3G, CDH5, CLIP1, CSF1, CSF1R, CSF2, CSF2RA, CSF2RB, CTNNB1, EGFR, EPO, EPOR, ERBB2, ERBB4, FCGR1A, FCGR2A, FCGR3A, FGFR1, FGFR2, FGFR3, FGFR4, FLT4, FRS2, FYN, GAB1, GAB2, GAB3, GDNF, GFRA1, GFRA2, GFRA3, GFRA4, GRAP2, GRB2, HCK, HLA-E, HRAS, IGHG1, IGHG2, IGHG3, IGHG4, IGHV, IGHV1-2, IGHV1-46, IGHV1-69, IGHV2-5, IGHV2-70, IGHV3-11, IGHV3-13, IGHV3-23, IGHV3-30, IGHV3-33, IGHV3-48, IGHV3-53, IGHV3-7, IGHV3-9, IGHV4-34, IGHV4-39, IGHV4-59, IGHV7-81, IGKC, IGKV1-12, IGKV1-16, IGKV1-17, IGKV1-33, IGKV1-39, IGKV1-5, IGKV1D-12, IGKV1D-16, IGKV2-29, IGKV2-30, IGKV2D-28, IGKV2D-30, IGKV2D-40, IGKV3-11, IGKV3-15, IGKV3-20, IGKV3D-20, IGKV4-1, IGKV5-2, IGLC1, IGLC2, IGLC3, IGLC6, IGLC7, IGLV, IGLV1-40, IGLV1-44, IGLV1-47, IGLV1-51, IGLV2-11, IGLV2-14, IGLV2-23, IGLV2-8, IGLV3-1, IGLV3-19, IGLV3-21, IGLV3-25, IGLV3-27, IGLV6-57, IGLV7-43, IL2, IL2RG, IL3, IL34, IL5, INPP5D, INPPL1, IRS1, IRS2, JAK1, JAK2, JAK3, KDR, KIRREL1, KLRC2, KLRD1, KLRK1, LAT2, LCK, LTK, LYN, NGF, NPHS1, NRTN, NTRK1, PDGFA, PDGFB, PDGFRA, PDGFRB, PECAM1, PIK3R2, PLCG1, PLCG2, PSPN, PTPN11, RASA1, RASAL2, RET.
PIK3CB is functionally linked, without direction, to [same complex, shared input] SH2D2A, SHC1, SHC3, SOS1, SOS2, SRC, STAT1, STAT3, STAT4, STAT5A, STAT5B, STAT6, SYK, TEK, THOC5, TRAT1, TREM2, TYROBP, V1-11, V1-13, V1-16, V1-20, V1-3, V1-5, V1-7, V1-9, V2-11, V2-15, V2-17, V2-19, V2-8, V3-2, V3-3, V3-4, V4-1, V4-2, V4-6, V5-1, V5-4, V5-6, VEGFA, YES1, YWHAZ.
PIK3CB is functionally linked, without direction, to [same complex] FGF1, FGF10, FGF16, FGF17, FGF18, FGF19, FGF2, FGF20, FGF22, FGF23, FGF3, FGF4, FGF5, FGF6, FGF7, FGF8, FGF9, KL, KLB, NPM1, PIK3R1, PIK3R3.
PIK3CB is inhibited by (-) [inhibition] PTEN.